The role of mitochondria in Parkinson's disease[]
Oxidative stress, mitochondrial damage and neurodegenerative diseases. Chunyan Guo, et al. Neural Regen Res. 2013 Jul 25;8(21):2003-2014. PMC4145906, F3

The role of mitochondria in Parkinson's disease[]. Complex I (C-I) activity is decreased in Parkinson's disease, and inhibition of C-I by mitochondrial permeability transition pore or rotenone causes Parkinsonism. Mutations in mitochondrial DNA (mtDNA)-encoded C-I subunits and mtDNA polymerase γ (POLG) also cause Parkinsonism. Many genes associated with Parkinson's disease (such as α-synuclein, parkin, DJ-1, PINK1, and LRRK2) also implicate mitochondria in disease pathogenesis. α-synuclein overexpression can impair mitochondrial function and enhance the toxicity of the mitochondrial permeability transition pore.Parkin associates with the outer mitochondrial membrane and protects against cytochrome c release. It may also associate with mitochondrial-transcription-factor A (TFAM). Physical associations have been reported between DJ-1 and α-synuclein, DJ-1 and PINK1, and DJ-1 and parkin, and there is genetic evidence that DJ-1, PINK1 and parkin are functionally linked in the same pathway. About 10% of the kinase LRRK2 is localized to mitochondria, and Parkinson's disease-related mutations augment its kinase activity. A mutation in high temperature requirement protein A2 was found in 1% of sporadic Parkinson's disease patients. CR: Control region.

Possible Homo sapiens genes, matched automatically to the figure's text: LRRK2, POLG, TFAM
